Reaction: (R)-carnitine [side 1] + O-octanoyl-(R)-carnitine [side 2] = (R)-carnitine [side 2] + O-octanoyl-(R)-carnitine [side 1]
Mass and charge balanced. Transport between compartments.
Compounds:
- (R)-carnitine (MNXM1105737; chebi:16347), C7H15NO3, charge 0, SMILES C[N+](C)(C)C[C@H](O)CC(=O)[O-]
- O-octanoyl-(R)-carnitine (MNXM730472; chebi:18102), C15H29NO4, charge 0, SMILES CCCCCCCC(=O)O[C@H](CC(=O)[O-])C[N+](C)(C)C

The same reaction in each source database:
- BiGG: L-Carnitine [peroxisome] + Octanoyl carnitine [cytosol] = L-Carnitine [cytosol] + Octanoyl carnitine [peroxisome]
- BiGG: L-Carnitine [cytosol] + Octanoyl carnitine [mitochondrion] = L-Carnitine [mitochondrion] + Octanoyl carnitine [cytosol]
- Rhea: O-octanoyl-(R)-carnitine(in) + (R)-carnitine(out) = O-octanoyl-(R)-carnitine(out) + (R)-carnitine(in)

Names: COT Facilitated diffusion; Mitochondrial Carrier (Mc)
EC numbers: 2.A.29.8.3
Source identifiers: BiGG r0997, BiGG r2434, Rhea 49920
MetaNetX MNXR105416
